An enzyme

Reactions in KEGG:
1,8-Cineole + [Reduced NADPH---hemoprotein reductase] + Oxygen <=> 2-exo-Hydroxy-1,8-cineole + [Oxidized NADPH---hemoprotein reductase] + H2O (R10076)

Name of this enzyme: Transferred to 1.14.14.56
EC 1.14.13.157
Class: Oxidoreductases > Acting on paired donors, with incorporation or reduction of molecular oxygen > With NADH or NADPH as one donor, and incorporation of one atom of oxygen into the other donor

Comment:
Transferred entry: 1,8-cineole 2-exo-monooxygenase. Now EC 1.14.14.56, 1,8-cineole 2-exo-monooxygenase

History:
EC 1.14.13.157 created 2012, deleted 2017
